aep1 (ZFIN:ZDB-GENE-050306-5)
GO-CAM causal activity model. Organism: Danio rerio.

Annotated activities:
- aep1 has D-mannose binding [direct assay: PMID 26711430]
- aep1 has disaccharide binding [direct assay: PMID 26711430]
- aep1 has identical protein binding; input aep1 [physical interaction: PMID 26711430]
- aep1 acts causally upstream of or within regulation of cytokine production [direct assay: PMID 29317232]
- aep1 acts causally upstream of or within defense response to bacterium [direct assay: PMID 29317232]
Other statements:
- aep1 (part of pore complex) [direct assay: PMID 26711430]